Organism: Thermoanaerobacter pseudethanolicus (strain ATCC 33223 / 39E) (Clostridium thermohydrosulfuricum)

Sub-pathway: deamido-NAD(+) from nicotinate D-ribonucleotide
Step 1 of 1: Probable nicotinate-nucleotide adenylyltransferase, gene nadD (Teth39_1429), UniProt B0KAB6, EC 2.7.7.18
  nicotinate beta-D-ribonucleotide + ATP + H(+) = deamido-NAD(+) + diphosphate [RHEA:22860]
  Evidence for the pathway: by sequence model

Pathway: NAD(+) biosynthesis (cofactor biosynthesis) in Thermoanaerobacter pseudethanolicus (strain ATCC 33223 / 39E) (Clostridium thermohydrosulfuricum).
